iSB619: Pantothenate and CoA Biosynthesis
Organism: Staphylococcus aureus subsp. aureus N315
1 reaction and 1 gene.

1. Pantothenate synthase (PANTS), EC 6.3.2.1
   Beta-Alanine + ATP + (R)-Pantoate → AMP + H+ + (R)-Pantothenate + Diphosphate  (cytosol)
   Genes: SA_RS13685